EC 1.3.8.7: medium-chain acyl-CoA dehydrogenase (BRENDA) (part 2 of 4)
Reaction: a medium-chain acyl-CoA + electron-transfer flavoprotein = a medium-chain trans-2,3-dehydroacyl-CoA + reduced electron-transfer flavoprotein

Thorpe, C.; Massey, V. Flavin analogue studies of pig kidney general acyl-CoA dehydrogenase (1983), Biochemistry, 22, 2972-2978.
Organisms: Sus scrofa
Cofactors: FAD (1 mol per mol of subunit); FAD (binding of FAD and FAD anologues); FAD (reconstitution of the apoenzyme with 8-chloro-FAD, 8-bromo-FAD or 2-thio-FAD yields an active holoenzyme)
Source tissue: kidney

McFarland, J.T.; Lee, M.Y.; Reinsch, J.; Raven, W. Reactions of beta-(2-furyl)propionyl coenzyme A with general fatty acyl-CoA dehydrogenase (1982), Biochemistry, 21, 1224-1229.
Organisms: Sus scrofa
Substrates and products: acyl-CoA + acceptor -> 2,3-dehydroacyl-CoA + reduced acceptor (intermediary electron acceptor: 2,6-dichloroindophenol); acyl-CoA + acceptor -> 2,3-dehydroacyl-CoA + reduced acceptor (electron acceptor: phenazine methosulfate or electron transfer flavoprotein); acyl-CoA + acceptor -> 2,3-dehydroacyl-CoA + reduced acceptor (final electron acceptor: 8-dimethylamino-2,3-benzophenoxazinium chloride, trivial name meldola's blue); beta-(2-furyl)propionyl-CoA + electron transfer flavoprotein + 2,6-dichloroindophenol -> trans-beta-(2-furyl)acryloyl-CoA + reduced acceptor; beta-(2-furyl)propionyl-CoA + O2 -> trans-beta-(2-furyl)acryloyl-CoA + H2O2 (slow oxidase activity)
KM: 0.001 mM for octanoyl-CoA; 0.0091 mM for beta-(2-Furyl)propionyl-CoA
Source tissue: liver

Beckmann, J.D.; Frerman, F.E.; McKean, M.C. Inhibition of general acyl CoA dehydrogenase by electron transfer flavoprotein semiquinone (1981), Biochem. Biophys. Res. Commun., 102, 1290-1294.
Organisms: Sus scrofa
Substrates and products: acyl-CoA + acceptor -> 2,3-dehydroacyl-CoA + reduced acceptor (electron acceptor: phenazine methosulfate or electron transfer flavoprotein); butanoyl-CoA + acceptor -> crotonyl-CoA + reduced acceptor; octanoyl-CoA + electron transferring flavoprotein -> 2-octenoyl-CoA + reduced electron transferring flavoprotein
Inhibitors (-): semiquinone electron transfer flavoprotein
Ki: 0.00028 mM for electron transfer flavoprotein semiquinone
KM: 0.00035 mM for electron transferring flavoprotein
kcat: 11.6 s-1 for electron transfer flavoprotein
Source tissue: liver

Hall, C.L. Acyl-CoA dehydrogenases from pig liver mitochondria (1981), Methods Enzymol., 71, 375-385.
Organisms: Sus scrofa
Substrates and products: acyl-CoA + acceptor -> 2,3-dehydroacyl-CoA + reduced acceptor (electron acceptor: phenazine methosulfate); acyl-CoA + acceptor -> 2,3-dehydroacyl-CoA + reduced acceptor (intermediary electron acceptor: 2,6-dichloroindophenol); acyl-CoA + acceptor -> 2,3-dehydroacyl-CoA + reduced acceptor (electron acceptor: phenazine methosulfate or electron transfer flavoprotein); acyl-CoA + acceptor -> 2,3-dehydroacyl-CoA + reduced acceptor (final electron acceptor: 8-dimethylamino-2,3-benzophenoxazinium chloride, trivial name meldola's blue); butanoyl-CoA + acceptor -> crotonyl-CoA + reduced acceptor
KM: 0.04 mM for butanoyl-CoA
kcat: 33.3 s-1 for octanoyl-CoA
Source tissue: liver

Thorpe, C. Acyl-CoA dehydrogenase from pig kidney (1981), Methods Enzymol., 71, 366-374.
Organisms: Sus scrofa
Substrates and products: acyl-CoA + acceptor -> 2,3-dehydroacyl-CoA + reduced acceptor (electron acceptor: phenazine methosulfate); acyl-CoA + acceptor -> 2,3-dehydroacyl-CoA + reduced acceptor (intermediary electron acceptor: 2,6-dichloroindophenol); acyl-CoA + acceptor -> 2,3-dehydroacyl-CoA + reduced acceptor (final electron acceptor: 8-dimethylamino-2,3-benzophenoxazinium chloride, trivial name meldola's blue)
Inhibitors (-): diethyldicarbonate (rapid inactivation); iodoacetic acid (S-carboxymethylated enzyme binds octanoyl-CoA but can no longer be reduced by it)
kcat: 3.25 s-1 for octanoyl-CoA (phenazine methosulfate and 2,6-dichlorophenolindophenol as electron acceptors)
Specific activity: 4 µmol/min/mg
Source tissue: kidney
Subunits: tetramer (4 * 42000, SDS-PAGE)
Molecular weight: 42000 Da (4 * 42000, SDS-PAGE); 160000 Da (gel filtration)
Storage: -20°C, 100 mM phosphate buffer, pH 7.6; 4°C, ammonium sulfate suspension
Crystal structure: dialysis against distilled water at 4°C

Mizzer, J.P.; Thorpe, C. Stabilization of the red semiquinone form of pig kidney general acyl-CoA dehydrogenase by acyl coenzyme A derivatives (1981), Biochemistry, 20, 4965-4970.
Organisms: Sus scrofa
Source tissue: kidney
Stability: enoyl-CoA compounds and acyl-CoA compounds stabilize the semiquinone form of enzyme

Mayer, E.J.; Thorpe, C. A method for resolution of general acyl-coenzyme A dehydrogenase apoprotein (1981), Anal. Biochem., 116, 227-229.
Organisms: Sus scrofa
Cofactors: FAD (FAD can be removed by a treatment of the enzyme with a suspension of charcoal in an acid-ammonium sulfate/potassium bromide mixture)
Source tissue: kidney
Purification: apoprotein

Frerman, F.E.; Miziorko, H.M.; Beckmann, J.D. Enzyme-activated inhibitors, alternate substrates, and a dead end inhibitor of the general acyl-CoA dehydrogenase (1980), J. Biol. Chem., 255, 11192-11198.
Organisms: Sus scrofa
Substrates and products: acyl-CoA + acceptor -> 2,3-dehydroacyl-CoA + reduced acceptor (intermediary electron acceptor: 2,6-dichloroindophenol); acyl-CoA + acceptor -> 2,3-dehydroacyl-CoA + reduced acceptor (electron acceptor: phenazine methosulfate or electron transfer flavoprotein); acyl-CoA + acceptor -> 2,3-dehydroacyl-CoA + reduced acceptor (final electron acceptor: 8-dimethylamino-2,3-benzophenoxazinium chloride, trivial name meldola's blue); n-octanoyl-CoA + phenazine methosulfate + 2,6-dichloroindophenol -> 2-octenoyl-CoA + reduced acceptor (phenazine methosulfate substituted by electron transfer flavoprotein); octanoyl 3'-dephospho-CoA + 2,6-dichloroindophenol -> ?; octanoyl pantetheine + 2,6-dichloroindophenol -> ?; octanoyl-1,N6-etheno-CoA + 2,6-dichloroindophenol -> ?
Inhibitors (-): 2,3-octadienoyl-CoA; 2-octenoyl-CoA; 2-octynoyl-CoA; 3-butynoyl-CoA (concentration-dependent, progressive total inactivation, active site inhibitor); octyl-CoA
Ki: 0.00073 mM for 2,3-octadienoyl-CoA; 0.0034 mM for 2-octenoyl-CoA; 0.0065 mM for 2-octynoyl-CoA; 0.0134 mM for 3-butynoyl-CoA
KM: 0.0011 mM for octanoyl 3'-dephospho-CoA; 0.00221 mM for octanoyl-CoA; 0.00928 mM for octanoyl-1,N6-etheno-CoA; 0.107 mM for octanoyl-pantetheine
kcat: 0.235 s-1 for octanoyl-pantetheine (general acyl-CoA dehydrogenase); 11.2 s-1 for octanoyl-CoA (general acyl-CoA dehydrogenase)
Source tissue: liver

Frerman, F.E.; Mielke, D.; Huhta, K. The functional role of carboxyl residues in an acyl-CoA dehydrogenase (1980), J. Biol. Chem., 255, 2199-2202.
Organisms: Sus scrofa
Inhibitors (-): 1-ethyl-3(3-dimethylaminopropyl)-carbodiimide (90-96% inhibition of activity with electron transfer flavoprotein, not with phenazine methosulfate)
Source tissue: liver

Frerman, F.E.; Kim, J.J.P.; Huhta, K.; McKean, M.C. Properties of the general acyl-CoA dehydrogenase from pig liver (1980), J. Biol. Chem., 255, 2195-2198.
Organisms: Sus scrofa
Source tissue: liver
Subunits: tetramer (4 * 45000, SDS-PAGE)
Molecular weight: 45000 Da (4 * 45000, SDS-PAGE); 178000 Da (gel filtration and empirically determined diffusion constant); 183000 Da (gel filtration)
Crystal structure: 5-10 mg/ml enzyme in 50 mM potassium phosphate, pH 7.5, 0.1 mM EDTA, 2% polyethylene glycol 6000, 4°C, after 7 days 5% polyethylene glycol, crystals emerge 2-3 days later

Hall, C.L. Acyl-CoA dehydrogenases and electron-transferring flavoprotein (1978), Methods Enzymol., 53, 502-518.
Organisms: Bos taurus, Sus scrofa
Substrates and products: octanoyl-CoA + electron transferring flavoprotein -> 2-octenoyl-CoA + reduced electron transferring flavoprotein [Sus scrofa]
KM: 0.001 mM for octanoyl-CoA [Sus scrofa]; 0.01 mM for electron transferring flavoprotein [Sus scrofa]
Source tissue: liver [Sus scrofa, Bos taurus]
Subunits: tetramer [Bos taurus]; tetramer (4 * 42000, SDS-PAGE) [Sus scrofa]
Molecular weight: 42000 Da (4 * 42000, SDS-PAGE) [Sus scrofa]; 155000 Da (enzyme from heart, SDS-PAGE after cross-linkage with dimethylsuberimidate) [Bos taurus]; 160000 Da (SDS-PAGE after cross-linkage with dimethylsuberimidate) [Sus scrofa]
Storage: -70°C, concentrated form, more than 1 year, no loss of activity [Sus scrofa, Bos taurus]

McKean, M.C.; Frerman, F.E.; Mielke, D.M. General acyl-CoA dehydrogenase from pig liver. Kinetic and binding studies (1979), J. Biol. Chem., 254, 2730-2735.
Organisms: Sus scrofa
Inhibitors (-): acetoacetyl-CoA; crotonyl-CoA
Ki: 0.00567 mM for acetoacetyl-CoA (uncompetitive vs. electron transferring flavoprotein); 0.0074 mM for acetoacetyl-CoA (competitive vs. butanoyl-CoA); 0.0144 mM for crotonyl-CoA (uncompetitive vs. electron transferring flavoprotein); 0.0165-0.0184 mM for crotonyl-CoA (competitive vs. butanoyl-CoA)
Source tissue: liver

Thorpe, C.; Matthews, R.G.; Williams, C.H. Acyl-coenzyme A dehydrogenase from pig kidney. Purification and properties (1979), Biochemistry, 18, 331-337.
Organisms: Sus scrofa
kcat: 3.17 s-1 for octanoyl-CoA (phenazine methosulfate as electron carrier); 8.33 s-1 for octanoyl-CoA (with electron transferring flavoprotein as electron carrier)
Source tissue: kidney
Subunits: tetramer (4 * 42000, SDS-PAGE)
Molecular weight: 42000 Da (4 * 42000, SDS-PAGE); 160000 Da (gel filtration)
Storage: -20°C, 100 mM phosphate buffer, pH 7.6

Engel, P.C. Fatty acyl-coenzyme A dehydrogenases (1978), Biochem. Soc. Trans., 6, 76-80.
Organisms: Mammalia
Natural substrates and products: acyl-CoA + electron transfer flavoprotein -> 2,3-dehydroacyl-CoA + reduced electron transfer flavoprotein (first step in beta-oxidation of fatty acids)

Hall, C.L.; Heijkenskjöld, L.; Bartfai, T.; Ernster, L.; Kamin, H. Acyl coenzyme A dehydrogenases and electron-transferring flavoprotein from beef hart mitochondria (1976), Arch. Biochem. Biophys., 177, 402-414.
Organisms: Bos taurus
Substrates and products: hexadecanoyl-CoA + Meldola's Blue + iodonitrotetrazoliumchloride -> 2-trans-hexadecenoyl-CoA + reduced acceptor; octanoyl-CoA + electron transferring flavoprotein -> 2-octenoyl-CoA + reduced electron transferring flavoprotein
KM: 0.0003-0.001 mM for electron transferring flavoprotein; 0.001 mM for hexadecanoyl-CoA (in the presence of bovine serum albumin)
kcat: 1.17-2 s-1 for electron transferring flavoprotein
Specific activity: 0.076 µmol/min/mg (substrate butanoyl-CoA); 0.168 µmol/min/mg (substrate hexadecanoyl-CoA); 0.272 µmol/min/mg (substrate octanoyl-CoA)
Source tissue: heart

Hall, C.L.; Kamin, H. The purification and some properties of electron transfer flavoprotein and general fatty acyl coenzyme A dehydrogenase from pig liver mitochondria (1975), J. Biol. Chem., 250, 3476-3486.
Organisms: Sus scrofa
Substrates and products: n-octanoyl-CoA + phenazine methosulfate + 2,6-dichloroindophenol -> 2-octenoyl-CoA + reduced acceptor
Cofactors: FAD
kcat: 33.3 s-1 for octanoyl-CoA
Source tissue: liver
Subunits: tetramer (4 * 42000, SDS-PAGE)
Molecular weight: 42000 Da (4 * 42000, SDS-PAGE)

Thorpe, C.; Ciardelli, T.L.; Stewart, C.J.; Wieland, T. Interaction of long-chain acyl-CoA analogs with pig kidney general acyl-CoA dehydrogenase (1981), Eur. J. Biochem., 118, 279-282.
Organisms: Sus scrofa
Substrates and products: heptadecan-2-onyl-dethio-CoA + phenazine methosulfate + 2,6-dichloroindophenol -> ? (58% of activity with hexadecanoyl-CoA)
Inhibitors (-): S-heptadecyl-CoA (competitive inhibition)
Ki: 0.00004 mM for S-heptadecyl-CoA
Source tissue: kidney

Mizzer, J.P.; Thorpe, C. An essential methionine in pig kidney general acyl-CoA dehydrogenase (1980), Biochemistry, 19, 5500-5504.
Organisms: Sus scrofa
Inhibitors (-): iodoacetic acid (30 mM, half-live: 100 min, loss of 98% activity after 25 h, 0.12 mM octanoyl-CoA strongly protects, S-carboxmethylation of a single catalytically essential methionine inactivates the enzyme)

Kim, J.J.; Wang, M.; Paschke, R. Crystal structures of medium-chain acyl-CoA dehydrogenase from pig liver mitochondria with and without substrate (1993), Proc. Natl. Acad. Sci. USA, 90, 7523-7527.
Organisms: Sus scrofa
Crystal structure: sitting-drop method, native enzyme and enzyme-substrate complex, x-ray structure, 2.4 A resolution, monomer is folded into 3 domains of approx. equal size, the flavin ring is located in a crevice between the beta-domain and the C-terminal domain

Bross, P.; Jensen, T.G.; Andresen, B.S.; Kjeldsen, M.; Nandy, A.; Kolvraa, S.; Ghisla, S.; Rasched, I.; Bolund, L.; Gregersen, N. Characterization of wild-type human medium-chain acyl-CoA dehydrogenase (MCAD) and mutant enzymes present in MCAD-deficient patients by two-dimensional gel electrophoresis: evidence for post-translational modification of the enzyme (1994), Biochem. Med. Metab. Biol., 52, 36-44.
Organisms: Homo sapiens
Protein: K304E point mutation leading to a higher susceptibility of the mutant enzyme for degradation is one of several mutations, which are responsible for medium chain acyl-CoA dehydrogenase deficiency
Cloning: heterologous expression of wild-type, K304E and R28C mutant enzymes from patients with medium chain acyl-CoA dehydrogenase deficiency, in Escherichia coli and COS-7 cells

Peterson, K.L.; Sergienko, E.E.; Wu, Y.; Kumar, N.R.; Strauss, A.W.; Oleson, A.E.; Muhonen, W.W.; Shabb, J.B.; Srivastava, D.K. Recombinant human liver medium-chain acyl-CoA dehydrogenase: purification, characterization, and the mechanism of interactions with functionally diverse C8-CoA molecules (1995), Biochemistry, 34, 14942-14953.
Organisms: Homo sapiens, Sus scrofa
Substrates and products: butanoyl-CoA + acceptor -> crotonyl-CoA + reduced acceptor [Homo sapiens, Sus scrofa]; decanoyl-CoA + ferricenium hexafluorophosphate <=> 2-decenoyl-CoA + ferrocenium hexafluorophosphate [Sus scrofa]; decanoyl-CoA + ferrocenium hexafluorophosphate <=> trans-dec-2-enoyl-CoA + reduced ferrocenium hexafluorophosphate [Sus scrofa]; furylpropionyl-CoA + ferricenium hexafluorophosphate -> furylacryloyl-CoA + ferrocenium hexafluorophosphate [Homo sapiens, Sus scrofa]; hexanoyl-CoA + ferricenium hexafluorophosphate <=> trans-hex-2-enoyl-CoA + ferrocenium hexafluorophosphate [Sus scrofa]; hexanoyl-CoA + ferrocenium hexafluorophosphate <=> trans-hex-2-enoyl-CoA + reduced ferrocenium hexafluorophosphate [Sus scrofa]; indolepropionyl-CoA + ferricenium hexafluorophosphate -> indoleacryloyl-CoA + ferrocenium hexafluorophosphate [Homo sapiens, Sus scrofa]; indolepropionyl-CoA + O2 -> indoleacryloyl-CoA + H2O2 (very low activity) [Homo sapiens, Sus scrofa]; [4-(dimethylamino)phenyl]propionyl-CoA + ferricenium hexafluorophosphate -> 4-(dimethylamino)cinnamoyl-CoA + ferrocenium hexafluorophosphate [Homo sapiens, Sus scrofa]
Inhibitors (-): 2-octynoyl-CoA [Homo sapiens, Sus scrofa]
Ki: 0.00036 mM for 2-octynoyl-CoA (competitive vs. indolepropionyl-CoA) [Homo sapiens]
KM: 0.00049 mM for indolepropionyl-CoA (oxidase reaction) [Sus scrofa]; 0.00094 mM for decanoyl-CoA [Sus scrofa]; 0.0023 mM for octanoyl-CoA [Sus scrofa]; 0.0029 mM for decanoyl-CoA [Homo sapiens]; 0.003 mM for octanoyl-CoA [Homo sapiens]; 0.0036 mM for hexanoyl-CoA [Sus scrofa]; 0.0068 mM for hexanoyl-CoA [Homo sapiens]; 0.0087 mM for indolepropionyl-CoA [Homo sapiens]; 0.0099 mM for ferrocenium hexafluorophosphate (substrate indolepropionyl-CoA) [Homo sapiens]; 0.01 mM for indolepropionyl-CoA [Sus scrofa]; 0.014 mM for furylpropionyl-CoA [Sus scrofa]; 0.0144 mM for furylpropionyl-CoA [Homo sapiens]; 0.0426 mM for [4-(dimethylamino)phenyl]propionyl-CoA [Homo sapiens]; 0.061 mM for [4-(dimethylamino)phenyl]propionyl-CoA [Sus scrofa]; 0.069 mM for ferrocenium hexafluorophosphate (substrate octanoyl-CoA) [Homo sapiens]; 0.264 mM for butanoyl-CoA [Sus scrofa]; 0.45 mM for butanoyl-CoA [Homo sapiens]
kcat: 0.016 s-1 for indolepropionyl-CoA (oxidase reaction) [Sus scrofa]; 0.46 s-1 for indolepropionyl-CoA [Sus scrofa]; 0.61 s-1 for [4-(dimethylamino)phenyl]propionyl-CoA [Sus scrofa]; 3.4 s-1 for indolepropionyl-CoA [Homo sapiens]; 4.6 s-1 for [4-(dimethylamino)phenyl]propionyl-CoA [Homo sapiens]; 6.2 s-1 for butanoyl-CoA [Sus scrofa]; 7.4 s-1 for decanoyl-CoA [Homo sapiens]; 8.6 s-1 for decanoyl-CoA [Sus scrofa]; 11.5 s-1 for butanoyl-CoA [Homo sapiens]; 13.2 s-1 for furylpropionyl-CoA [Sus scrofa]; 13.6 s-1 for furylpropionyl-CoA [Homo sapiens]; 14.2 s-1 for hexanoyl-CoA [Homo sapiens]; 19.2 s-1 for octanoyl-CoA [Homo sapiens]; 19.6 s-1 for octanoyl-CoA [Sus scrofa]; 20.6 s-1 for hexanoyl-CoA [Sus scrofa]
Specific activity: 4.46 µmol/min/mg (substrate indolepropionyl-CoA, ferrocenium hexafluorophosphate as electron carrier) [Homo sapiens]
Subunits: tetramer [Sus scrofa]; tetramer (4 * 43000, recombinant enzyme, SDS-PAGE) [Homo sapiens]
Molecular weight: 43000 Da (4 * 43000, recombinant enzyme, SDS-PAGE) [Homo sapiens]
Cloning: expression in Escherichia coli [Homo sapiens, Sus scrofa]
Purification: recombinant liver enzyme, DEAE-Sephacel, hydroxyapatite, tandem column-chromatography [Homo sapiens]

Lee, H.J.; Wang, M.; Paschke, R.; Nandy, A.; Ghisla, S.; Kim, J.J. Crystal structures of the wild type and the Glu376Gly/Thr255Glu mutant of human medium-chain acyl-CoA dehydrogenase: influence of the location of the catalytic base on substrate specificity (1996), Biochemistry, 35, 12412-12420.
Organisms: Homo sapiens, Sus scrofa
Reaction and mechanism: a medium-chain acyl-CoA + electron-transfer flavoprotein = a medium-chain trans-2,3-dehydroacyl-CoA + reduced electron-transfer flavoprotein (the catalytic base responsible for the alpha-proton abstraction is E376 in medium-chain acyl-CoA dehydrogenase, while that in long-chain acyl-CoA dehydrogenase is E255) [Homo sapiens]
Crystal structure: wild-type and E376G/T255E double mutant enzyme and enzyme substrate complexes, vapor diffusion method at 4°C using the sitting drop technique, 0.027 mg enzyme in 140 mM Tris-acetate, pH 7.0, 8% w/v polyethylene glycol 4000, the human enzyme structure is essentially the same as that of the pig enzyme [Homo sapiens]
Purification: wild-type and E376G/T255E double mutant enzyme [Homo sapiens]

Nandy, A.; Kieweg, V.; Kraeutle, F.G.; Vock, P.; Kuechler, B.; Bross, P.; Kim, J.J.P.; Rasched, I.; Ghisla, S. Medium-long-chain chimeric human acyl-CoA dehydrogenase: medium-chain enzyme with the active center base arrangement of long-chain acyl-CoA dehydrogenase (1996), Biochemistry, 35, 12402-12411.
Organisms: Homo sapiens
Reaction and mechanism: a medium-chain acyl-CoA + electron-transfer flavoprotein = a medium-chain trans-2,3-dehydroacyl-CoA + reduced electron-transfer flavoprotein (the catalytic base responsible for the alpha-proton abstraction is E376 in medium-chain acyl-CoA dehydrogenase, while that in long-chain acyl-CoA dehydrogenase is E255)
Substrates and products: butanoyl-CoA + acceptor -> crotonyl-CoA + reduced acceptor
KM: 0.001 mM for octanoyl-CoA (T255E/E376G double mutant enzyme); 0.0013 mM for hexadecanoyl-CoA (T255E/E376G double mutant enzyme); 0.0014 mM for hexanoyl-CoA (T255E mutant enzyme); 0.0016 mM for hexadecanoyl-CoA; 0.0023 mM for tetradecanoyl-CoA; 0.0025 mM for decanoyl-CoA; 0.0025 mM for dodecanoyl-CoA; 0.0034 mM for octanoyl-CoA; 0.0042 mM for decanoyl-CoA (T255E/E376G double mutant enzyme); 0.0055 mM for tetradecanoyl-CoA (T255E/E376G double mutant enzyme); 0.0066 mM for dodecanoyl-CoA (T255E/E376G double mutant enzyme); 0.008 mM for octanoyl-CoA (T255E mutant enzyme); 0.01 mM for decanoyl-CoA (T255E mutant enzyme); 0.015 mM for hexanoyl-CoA; 0.05 mM for decanoyl-CoA (T255E/E376T double mutant enzyme); 0.05 mM for dodecanoyl-CoA (T255E/E376T double mutant enzyme); 0.07 mM for butanoyl-CoA (T255E mutant enzyme); 0.175 mM for butanoyl-CoA
kcat: 0.167 s-1 for octanoyl-CoA (T255E/E376G double mutant enzyme); 0.233 s-1 for decanoyl-CoA (T255E/E376T double mutant enzyme); 0.333 s-1 for decanoyl-CoA (T255E/E376G double mutant enzyme); 0.617 s-1 for hexadecanoyl-CoA (T255E/E376G double mutant enzyme); 2.33 s-1 for hexadecanoyl-CoA; 2.67 s-1 for tetradecanoyl-CoA (T255E/E376G double mutant enzyme); 2.83 s-1 for hexanoyl-CoA (T255E mutant enzyme); 3.33 s-1 for dodecanoyl-CoA (T255E/E376G double mutant enzyme); 4.67 s-1 for tetradecanoyl-CoA; 8.33 s-1 for butanoyl-CoA (wild-type and T255E mutant enzyme); 9.17 s-1 for dodecanoyl-CoA; 9.67 s-1 for decanoyl-CoA; 11.3 s-1 for decanoyl-CoA (T255E mutant enzyme); 13.2 s-1 for octanoyl-CoA (T255E mutant enzyme); 16.3 s-1 for octanoyl-CoA; 16.8 s-1 for hexanoyl-CoA
Variants: T255E (same activity with octanoyl-CoA as wild-type, activity/chain length profile is, however, narrower); T255E/E376G (chimeric medium-long chain acyl-CoA dehydrogenase, has 20% of the activity of medium-chain acyl-CoA dehydrogenase and 25% that of long-chain acyl-CoA dehydrogenase activity with its best substrates octanoyl-CoA and dodecanoyl-CoA respectively, activity maximum is shifted to C12 and C14-CoA, enzyme shows an enhanced rate of reoxidation with oxygen); T255E/E376T (shifts the chain length activity profile to higher values, drastic reduction of maximal velocity)
Purification: recombinant wild-type, T255E, T255E/E367G and T255E/E367T mutant enzymes

Kieweg, V.; Krautle, F.G.; Nandy, A.; Engst, S.; Vock, P.; Abdel-Ghany, A.G.; Bross, P.; Gregersen, N.; Rasched, I.; Strauss, A.; Ghisla, S. Biochemical characterization of purified, human recombinant Lys304-->Glu medium-chain acyl-CoA dehydrogenase containing the common disease-causing mutation and comparison with the normal enzyme (1997), Eur. J. Biochem., 246, 548-556.
Organisms: Homo sapiens, Sus scrofa
Protein: K304E point mutation leading to a higher susceptibility of the mutant enzyme for degradation is one of several mutations, which are responsible for medium chain acyl-CoA dehydrogenase deficiency [Homo sapiens]
Substrates and products: butanoyl-CoA + acceptor -> crotonyl-CoA + reduced acceptor [Homo sapiens, Sus scrofa]; hexanoyl-CoA + ferricenium <=> trans-hex-2-enoyl-CoA + ferrocenium [Sus scrofa]
KM: 0.002 mM for hexadecanoyl-CoA (K304E mutant enzyme, ferricenium assay) [Homo sapiens]; 0.0033 mM for dodecanoyl-CoA (K304E mutant enzyme, ferricenium assay) [Homo sapiens]; 0.0035 mM for octanoyl-CoA [Sus scrofa]; 0.0052 mM for tetradecanoyl-CoA (K304E mutant enzyme, ferricenium assay) [Homo sapiens]; 0.0075 mM for hexanoyl-CoA (K304E mutant enzyme, ferricenium assay) [Homo sapiens]; 0.0077 mM for decanoyl-CoA (K304E mutant enzyme, ferricenium assay) [Homo sapiens]; 0.009 mM for hexanoyl-CoA [Sus scrofa]; 0.012 mM for octanoyl-CoA (K304E mutant enzyme, ferricenium assay) [Homo sapiens]; 0.09 mM for butanoyl-CoA [Sus scrofa]; 0.12 mM for butanoyl-CoA (K304E mutant enzyme, ferricenium assay) [Homo sapiens]
kcat: 0.667 s-1 for octadecanoyl-CoA (K304E mutant enzyme, ferricenium assay) [Homo sapiens]; 2.92 s-1 for hexadecanoyl-CoA (K304E mutant enzyme, ferricenium assay) [Homo sapiens]; 6.33 s-1 for butanoyl-CoA (ferricenium assay) [Sus scrofa]; 8.33 s-1 for tetradecanoyl-CoA (K304E mutant enzyme, ferricenium assay) [Homo sapiens]; 8.83 s-1 for decanoyl-CoA (K304E mutant enzyme, ferricenium assay) [Homo sapiens]; 9 s-1 for butanoyl-CoA (K304E mutant enzyme, ferricenium assay) [Homo sapiens]; 9.5 s-1 for dodecanoyl-CoA (K304E mutant enzyme, ferricenium assay) [Homo sapiens]; 12.7 s-1 for hexanoyl-CoA (K304E mutant enzyme, ferricenium assay) [Homo sapiens]; 16.2 s-1 for octanoyl-CoA (K304E mutant enzyme, ferricenium assay) [Homo sapiens]; 18.3 s-1 for octanoyl-CoA (ferricenium assay) [Sus scrofa]; 20.8 s-1 for hexanoyl-CoA (ferricenium assay) [Sus scrofa]
Specific activity: 17.5 µmol/min/mg (recombinant K304E mutant enzyme, measured with ferricenium assay) [Homo sapiens]; 24.9 µmol/min/mg (recombinant wild-type enzyme, measured with ferricenium assay) [Homo sapiens]
Thermal stability: 37 °C (biphasic inactivation, half-lives: 3 h, fast phase, and more than 700 h, slow phase, at 28°C and 2 h, fast phase, and approx. 230 h, slow phase, at 37°C for the wild-type enzyme, the corresponding values for the K304E mutant enzyme are 1.7 h, 100 h at 28°C and 1.25 h and 55 h at 37°C) [Homo sapiens]
Cloning: expression of recombinant wild-type and K304E mutant enzyme in Escherichia coli [Homo sapiens, Sus scrofa]
Purification: recombinant wild-type and K304E mutant enzyme [Homo sapiens]

Eder, M.; Krautle, F.; Dong, Y.; Vock, P.; Kieweg, V.; Kim, J.J.; Strauss, A.W.; Ghisla, S. Characterization of human and pig kidney long-chain-acyl-CoA dehydrogenases and their role in beta-oxidation (1997), Eur. J. Biochem., 245, 600-607.
Organisms: Homo sapiens
Substrates and products: dodecanoyl-CoA + electron-transfer flavoprotein <=> + trans-dodec-2-enoyl-CoA reduced electron-transfer flavoprotein
kcat: 6 s-1 for tetradecanoyl-CoA; 7 s-1 for dodecanoyl-CoA; 11.7 s-1 for decanoyl-CoA

Qin, L.; Srivastava, D.K. Energetics of two-step binding of a chromophoric reaction product, trans-3-indoleacryloyl-CoA, to medium-chain acyl-coenzyme-A dehydrogenase (1998), Biochemistry, 37, 3499-3508.
Organisms: Sus scrofa
Substrates and products: indolepropionyl-CoA + ferricenium hexafluorophosphate -> indoleacryloyl-CoA + ferrocenium hexafluorophosphate (chromogenic substrate showing a strong absorption band in the near visible region)

Kuchler, B.; Abdel-Ghany, A.G.; Bross, P.; Nandy, A.; Rasched, I.; Ghisla, S. Biochemical characterization of a variant human medium-chain acyl-CoA dehydrogenase with a disease-associated mutation localized in the active site (1999), Biochem. J., 337, 225-230.
Organisms: Homo sapiens
Protein: T168A mutation found in patients with medium-chain acyl-CoA deficiency
Substrates and products: octanoyl-CoA + recombinant beta-Y16L electron transferring flavoprotein <=> trans-oct-2-enoyl-CoA + reduced recombinant beta-Y16L electron transferring flavoprotein; octanoyl-CoA + recombinant electron transferring flavoprotein <=> trans-oct-2-enoyl-CoA + reduced recombinant electron transferring flavoprotein
kcat: 1 s-1 for recombinant electron transferring flavoprotein (T168A mutant enzyme); 1.67 s-1 for recombinant beta-Y16L electron transferring flavoprotein (T168A mutant enzyme); 14.7 s-1 for recombinant electron transferring flavoprotein (wild-type enzyme); 18.3 s-1 for recombinant beta-Y16L electron transferring flavoprotein (wild-type enzyme)
Variants: T168A (thermostability is markedly decreased, 80% lowered activity in ferricinum assay)
pH optimum: 9-10 (T168A mutant); 10
pH range: 6-10 (T168A mutant enzyme, approx. 20% of maximum activity at pH 6.0, sigmoidal increase between pH 5.5 and pH 9.0, approx. 80% of maximal activity at pH 7.8); 7-10 (approx. 20% of maximum activity at pH 7.5, sigmoidal increase between pH 7.0 and pH 10.0, approx. 80% of maximal activity at pH 9.0)
Thermal stability: 41 °C (wild-type enzyme: almost no loss of activity after 1 h at 41°C, T168A mutant enzyme: complete inactivation after 20 min at 41°C)
Cloning: expression of T168A mutant enzyme in Escherichia coli
Purification: recombinant T168A mutant enzyme

Baltazar, M.F.; Dickinson, F.M.; Ratledge, C. Oxidation of medium-chain acyl-CoA esters by extracts of Aspergillus niger: enzymology and characterization of intermediates by HPLC (1999), Microbiology, 145, 271-278.
Organisms: Aspergillus niger
Substrates and products: decanoyl-CoA + 2,6-dichlorophenolindophenol <=> 2-decenoyl-CoA + reduced 2,6-dichorophenolindophenol
KM: 0.03 mM for decanoyl-CoA
Specific activity: 0.08 µmol/min/mg (activity in cells grown on triolein, barely detectable activity in glucose-grown cells)

Lamm, T.R.; Kohls, T.D.; Saenger, A.K.; Stankovich, M.T. Comparison of ligand polarization and enzyme activation in medium- and short-chain acyl-coenzyme A dehydrogenase-novel analog complexes (2003), Arch. Biochem. Biophys., 409, 251-261.
Organisms: Sus scrofa
Substrates and products: substrate/product binding results in ligand polarization and positive flavin potential shifts, which activate the enzyme for electron transfer
Cofactors: FAD
Source tissue: kidney
Names used: medium-chain acyl-CoA dehydrogenase; medium-chain acyl-coenzyme A dehydrogenase; pMCAD

Gopalan, K.V.; Srivastava, D.K. Beyond the proton abstracting role of Glu-376 in medium-chain acyl-CoA dehydrogenase: influence of Glu-376-->Gln substitution on ligand binding and catalysis (2002), Biochemistry, 41, 4638-4648.
Organisms: Homo sapiens
Substrates and products: octanoyl-CoA + ferriocenium hexfluorophosphate -> 2-octenoyl-CoA + reduced acceptor
KM: 0.0021 mM for octanoyl-CoA (pH 7.6, 25°C, mutant enzyme E376Q); 0.003 mM for octanoyl-CoA (pH 7.6, 25°C, wild-type enzyme)
kcat: 0.0024 s-1 for octanoyl-CoA (pH 7.6, 25°C, mutant enzyme E376Q); 17 s-1 for octanoyl-CoA (pH 7.6, 25°C, wild-type enzyme)
Variants: E376Q (mutation slows down the octanoyl-CoA-dependent reductive half-reaction of the enzyme by about 5 orders of magnitude due to impairment in the proton transfer step, also impairs the association and dissociation rates for the binding of the reaction product octenoyl-CoA. Km-value for octanoyl-CoA is 1.6fold reduced, turnover number for octenoyl-CoA is 7083fold reduced compared to wild-type enzyme)

Wu, J.; Bell, A.F.; Luo, L.; Stephens, A.W.; Stankovich, M.T.; Tonge, P.J. Probing hydrogen-bonding interactions in the active site of medium-chain acyl-CoA dehydrogenase using Raman spectroscopy (2003), Biochemistry, 42, 11846-11856.
Organisms: Sus scrofa
Substrates and products: octanoyl-CoA + ferricenium -> 2-octenoyl-CoA + reduced acceptor
Cofactors: FAD
KM: 0.0022 mM for octanoyl-CoA (25°C, with ferricenium as acceptor, pig enzyme reconstituted with 2'-deoxy-FAD); 0.0023 mM for octanoyl-CoA (25°C, with ferricenium as acceptor, native enzyme); 0.0025 mM for octanoyl-CoA (25°C, with ferricenium as acceptor, recombinant wild-type enzyme); 0.0026 mM for octanoyl-CoA (25°C, with ferricenium as acceptor, pig enzyme reconstituted with commercial FAD)
kcat: 0.047 s-1 for octanoyl-CoA (25°C, with ferricenium as acceptor, pig enzyme reconstituted with 2'-deoxy-FAD); 18.8 s-1 for octanoyl-CoA (25°C, with ferricenium as acceptor, recombinant wild-type enzyme); 19.6 s-1 for octanoyl-CoA (25°C, with ferricenium as acceptor, native enzyme); 20 s-1 for octanoyl-CoA (25°C, with ferricenium as acceptor, pig enzyme reconstituted with commercial FAD)
Variants: E276Q (no detectable activity in ferricenium assay); E376P (no detectable activity in ferricenium assay)
Names used: medium-chain acyl-CoA dehydrogenase; pMCAD

Nasser, I.; Mohsen, A.W.; Jelesarov, I.; Vockley, J.; Macheroux, P.; Ghisla, S. Thermal unfolding of medium-chain acyl-CoA dehydrogenase and iso(3)valeryl-CoA dehydrogenase: study of the effect of genetic defects on enzyme stability (2004), Biochim. Biophys. Acta, 1690, 22-32.
Organisms: Homo sapiens
Names used: MCAD; MCADH; medium-chain acyl-CoA dehydrogenase

O'Reilly, L.; Bross, P.; Corydon, T.J.; Olpin, S.E.; Hansen, J.; Kenney, J.M.; McCandless, S.E.; Frazier, D.M.; Winter, V.; Gregersen, N.; Engel, P.C.; Andresen, B.S. The Y42H mutation in medium-chain acyl-CoA dehydrogenase, which is prevalent in babies identified by MS/MS-based newborn screening, is temperature sensitive (2004), Eur. J. Biochem., 271, 4053-4063.
Organisms: Rattus norvegicus
Natural substrates and products: a Y42H mutation is frequently found in babies identified by newborn screening with MS/MS. Y42H is a temperature sensitive mutation, which is mild at low temperatures, but may have deleterious effects at increased temperatures; octanoyl-CoA + electron transferring flavoprotein -> 2-octenoyl-CoA + reduced electron transferring flavoprotein
Substrates and products: octanoyl-CoA + ferricenium -> 2-octenoyl-CoA + reduced acceptor
KM: 0.0037 mM for octanoyl-CoA (wild-type enzyme); 0.0059 mM for octanoyl-CoA (mutant enzyme K304E)
Localisation: mitochondrion
Source tissue: liver
Variants: K304E (maximal velocity of the mutant protein is only one third of the wild-type value. 16% higher activity with the natural electron acceptor, electron transferring flavoprotein, than the wild-type enzyme. Decreased stability at temperatures above 42°C compared to wild-type enzyme); Y42H (mutant enzyme has approximately the same maximal velocity as the wild-type enzyme, the KM-value for octanoyl-CoA is 1.6fold higher than the wild-type value. 7% higher activity with the natural electron acceptor, electron transferring flavoprotein, than the wild-type enzyme. Decreased stability at temperatures above 42°C compared to wild-type enzyme)
Thermal stability: 42 °C (decreased stability of mutant enzymes Y42H and K304E above 42°C compared to wild-type enzyme)
Names used: MCAD; medium-chain acyl-CoA dehydrogenase